# ASncmtRNAs

Organism: Homo sapiens
Source: OmniPath curated lncRNA targets

Targets, direction not stated (2):
- BIRC5 (baculoviral IAP repeat containing 5): ncRDeathDB; PMID 25100722
- DICER1 (dicer 1, ribonuclease III): ncRDeathDB; PMID 25100722
